Equation: an aliphatic aldoxime = a nitrile + H2O
Left side:
- an aliphatic aldoxime [aliphatic aldoxime]: CHEBI:82744; formula CH2NOR, charge 0; SMILES *C=NO
Right side:
- a nitrile [nitrile]: CHEBI:18379; formula CNR, charge 0; SMILES *C#N
- H2O [water]: CHEBI:15377; formula H2O, charge 0; SMILES O
Reaction SMILES (left to right): *C([H])=NO>>*C#N.[H]O[H]
Status: approved, chemically balanced.
General form of 2 reaction(s):
- (1Z,2S)-2-methylbutanal oxime = (2S)-2-methylbutanenitrile + H2O (RHEA:28614)
- (Z)-2-methylpropanal oxime = 2-methylpropanenitrile + H2O (RHEA:51960)

Enzymes curated in Swiss-Prot (4 proteins, 4 organisms):
- Pseudomonas chlororaphis (Pseudomonas aureofaciens): oxdA (Q7WSJ4; physiological direction left-to-right; experimental; PMID:12773527, PMID:23382199)
- Pseudomonas sp: oxd (Q4W7T3; physiological direction left-to-right; experimental; PMID:16003557)
- Rhodococcus erythropolis (Arthrobacter picolinophilus): oxd (Q76K71; experimental; PMID:16233624, PMID:19740758)
- Rhodococcus globerulus: oxd (Q76EV4; experimental; PMID:14556637)

Literature: PMID:12773527, PMID:16233624

Enzyme classification: EC 4.8.1.2, aliphatic aldoxime dehydratase
Gene Ontology function: GO:0034013 aliphatic aldoxime dehydratase activity
Cross-references: MetaCyc 4.99.1.5-RXN; KEGG R02827
Rhea entry RHEA:11316.
